# Cefroxadine hydrate (JP18)
KEGG drug D05026
Also called: Oraspor (TN)

Properties:
  Formula: C16H19N3O5S. 2H2O
  Exact mass: 401.1257
  Mol weight: 401.44

Efficacy:
  Antibacterial, Cell wall biosynthesis inhibitor

Targets:
  penicillin binding protein

Pathways of the targets:
  Peptidoglycan biosynthesis (ko00550)

Interactions:
  Drug interaction

Class:
  Antibacterial
  DG01710  beta-Lactam antibiotic
  DG01714  Cephalosporin skeleton group
  DG01488  Cephem
  DG01774  First-generation cephalosporin

Classification:
  Anatomical Therapeutic Chemical (ATC) classification > J ANTIINFECTIVES FOR SYSTEMIC USE > J01 ANTIBACTERIALS FOR SYSTEMIC USE > J01D OTHER BETA-LACTAM ANTIBACTERIALS > J01DB First-generation cephalosporins > J01DB11 Cefroxadine
  Therapeutic category of drugs in Japan > 6  Agents against pathologic organisms and parasites > 61  Antibiotics > 613  Acting mainly on gram-positive and gram-negative bacteria > 6132  Cephem antibioitics
  Drug groups > Antibacterial > DG01710  beta-Lactam antibiotic > DG01714  Cephalosporin skeleton group > DG01488  Cephem > DG00555  Cefroxadine
  Drug groups > Antibacterial > DG01774  First-generation cephalosporin > DG00555  Cefroxadine
  Drug classes > Antibacterial > DG01488  Cephem
  Antimicrobials > Antibacterials > Cell wall biosynthesis inhibitor, beta-lactam > First-generation cephalosporin
  Drugs listed in the Japanese Pharmacopoeia > Chemicals

Comment:
  Therapeutic category: 6132
  ATC code: J01DB11
  Chemical structure group: DG00555
  Product (DG00555): D05026<JP>

Cross-references:
  CAS: 95615-72-8
  PubChem: 47206753
  LigandBox: D05026
